Heme O biosynthesis in Burkholderia mallei (strain NCTC 10229)

Class: Porphyrin-containing compound metabolism

Sub-pathway: heme O from protoheme
Step 1 of 1: Protoheme IX farnesyltransferase, gene ctaB (BMA10229_A1432), UniProt A2S646, EC 2.5.1.141
  heme b + (2E,6E)-farnesyl diphosphate + H2O = Fe(II)-heme o + diphosphate [RHEA:28070]
  Location: Cell inner membrane; Multi-pass membrane protein
  Evidence for the pathway: by sequence model
